MNXR136258: isopentadecanoyl-CDPdiacylglycerol:sn-glycerol-3-phosphate 3-phosphatidyltransferase

Reaction: CMP + Diisopentadecanoylphosphatidylglycerophosphate = sn-glycerol 3-phosphate + CDP-1,2-diisopentadecanoylglycerol
Not balanced or not checked.
EC numbers: 2.7.8.5 (CDP-diacylglycerol--glycerol-3-phosphate 1-phosphatidyltransferase)

The same reaction in each source database:
- ModelSEED rxn10262 (isopentadecanoyl-CDPdiacylglycerol:sn-glycerol-3-phosphate 3-phosphatidyltransferase): Glycerol-3-phosphate + CDP-1,2-diisopentadecanoylglycerol = CMP + Diisopentadecanoylphosphatidylglycerophosphate
